Protein: SOX6 (SRY-box transcription factor 6)
Species: Homo sapiens
Database: PhosphoSitePlus regulatory sites
Protein type: DNA-binding
UniProt: P35712

Modified sites with a known effect (2):
- K404 sumoylation: TVSPTGIkNEKRGTS | function: intracellular localization | process: transcription, inhibited | PMID 16442531
- K417 sumoylation: TSPVTQVkDEAAAQP | function: intracellular localization | process: transcription, inhibited | PMID 16442531
